Reaction: Orotate + Menadione + Reduced DHOD <-> Oxidized DHOD-orotate-menadiol complex (SABIO-RK)

Escherichia coli: dihydroorotate dehydrogenase (quinone) (EC 1.3.5.2), pyrD (P0A7E1). Source: Insight into the chemistry of flavin reduction and oxidation in Escherichia coli dihydroorotate dehydrogenase obtained by rapid reaction studies (PMID 11284694).
  Menadione + Orotate + Reduced DHOD => Oxidized DHOD-orotate-menadiol complex; cofactor Riboflavin-5-phosphate